Automatic matches of the figure's words to Homo sapiens gene names (unchecked): CD22, PTPN6, LYN, VAV2, CD79A, CD79B, INPP5D, SOST, HRAS, MAP2K1, BCL10, CD19, RRAD, PTPN11, CDK5, PLCG1, HSPA8, YWHAG, SRC, HCK, CCR5, STMN1, MMP9, BCR, BTK, AK1
Automatic matches of the figure's words to Mus musculus gene names (unchecked): Cd22, Ptpn6, Lyn, Vav2, Cd79a, Cd79b, Inpp5d, Sost, Hras, Map2k1, Cd19, Rrad, Ptpn11, Cdk5, Plcg1, Hspa8, Ywhag, Src, Hck, Ccr5, Col4a5, Stmn1, Mmp9, Bcr, Btk, nd, Ak1

Caption: The functional and drug targets analyses for the genes in modules. a GO terms enriched for genes in first four modules, respectively, ranked by −log10(P) are presented as bar plots. b The KEGG pathway B cell receptor signaling pathway and the genes in modules are shown. c The network of anti-inflammation and target genes
Paper: Comprehensive identification of immune-associated biomarkers based on network and mRNA expression patterns in membranous glomerulonephritis. Chengwei Zhang, et al. J Transl Med. 2018;16:210. PMC6056925, F5
Pathway figure: B cell receptor signaling pathway and network of anti-inflammation
